MNXR136592: beta-1,4-xylosidase

Reaction: 2 D-xylose = 1,4-beta-D-Xylan + H2O
Not balanced or not checked.
Compounds:
- D-xylose (MNXM169454; chebi:53455), C5H10O5, charge 0, SMILES OC1OC[C@@H](O)[C@H](O)[C@H]1O
- 1,4-beta-D-Xylan (MNXM741418; seedM:cpd12085)
- H2O (WATER; mnx:WATER), H2O, charge 0, SMILES [H]O[H]

The same reaction in each source database:
- ModelSEED rxn11292 (beta-1,4-xylosidase; rll_461): H2O + 1,4-beta-D-Xylan = 2 Xylose
